EC 2.8.1.6: biotin synthase (BRENDA) (part 2 of 2)
Crystal structure in Escherichia coli: complexed with S-adenosyl-L-methionine and dethiobiotin [Berkovitch 2004]; in complex with S-adensyl-L-methionine and dethiobiotin [Berkovitch 2004]
Cloning in Escherichia coli: wild-type and mutants [Cosper 2002b, Hewitson 2000, McIver 2000]; The delta pdxH::CAT allele of strain TX2767 is transduced into strain ER47 with phage P1vir to give strain AH14 into which plasmids pER30 and pER35 are introduced [Abdel-Hamid 2007]; hexahistidine tagged proteins are expressed in Escherichia coli BL21DE3 pLysS cells [Lotierzo 2009, Farrar 2009]; hexahistidine tagged protein is expressed in Escherichia coli cells [Reyda 2009]; expressed in Escherichia coli B834(DE3) cells [Delli-Bovi 2010]; expressed in Escherichia coli BL21(DE3)pLysS cells [Farrar 2010]; expression in Escherichia coli [Tao 2018]
Purification in Escherichia coli: partial [Birch 2000]; wild-type and mutant enzymes [McIver 2000]; wild-type and mutants N151A, H152A, N153A, D155A. Purified enzymes have a reddish brown colour [Lotierzo 2006]; His6-BioB is purified from Escherichia coli K12 WT strain BW25113, or from knockout strains lacking HscA, HscB, or DnaK, purification on a Ni-NTA-agarose column [Reyda 2009]
Names used in Escherichia coli: BioB [Reyda 2008, Taylor 2008, Abdel-Hamid 2007, Lotierzo 2009, Reyda 2009, Farrar 2009, Fuchs 2010, Delli-Bovi 2010, Fugate 2012a, Fugate 2012b, Kamachi 2011]; biotin synthase [Reyda 2008, Taylor 2008, Abdel-Hamid 2007, Lotierzo 2009, Reyda 2009, Farrar 2009, Fuchs 2010]

Protein in Lysinibacillus sphaericus: studied in [Izumi 1981, Bui 1997, Flint 1997, Bui 1998, Ohshiro 1994]; recombinant strain BT(250)C [Mejean 1995]
Reaction and mechanism in Lysinibacillus sphaericus: dethiobiotin + sulfur-(sulfur carrier) + 2 S-adenosyl-L-methionine + 2 reduced [2Fe-2S] ferredoxin = biotin + (sulfur carrier) + 2 L-methionine + 2 5'-deoxyadenosine + 2 oxidized [2Fe-2S] ferredoxin (mechanism) [Bui 1998]
Natural substrates and products in Lysinibacillus sphaericus: dethiobiotin + sulfur -> biotin (catalyzes the last step of the biosynthesis of biotin) [Flint 1997, Bui 1998]; dethiobiotin + sulfur -> biotin (hypothesis: sulfur of biotin is derived from the [Fe-S] center of the enzyme) [Bui 1998]
Substrates and products in Lysinibacillus sphaericus: dethiobiotin + sulfur -> biotin [Izumi 1981, Flint 1997, Bui 1998, Mejean 1995, Ohshiro 1994]; 9-mercaptodethiobiotin + sulfur -> biotin [Bui 1997]; dethiobiotin + sulfur -> biotin (ultimate sulfur donor has not yet been identified) [Bui 1997]; dethiobiotin + S-adenosyl-L-methionine -> biotin + ? [Ohshiro 1994]; methionine and cysteine are no sulfur donors [Ohshiro 1994]
Cofactors in Lysinibacillus sphaericus: NADPH [Bui 1997, Mejean 1995]; FAD (enhances activity) [Ohshiro 1994]; NADH (enhances activity) [Ohshiro 1994]; NADPH (enhances activity) [Ohshiro 1994]
Metals and ions in Lysinibacillus sphaericus: Iron (presence of a [2Fe-2S] cluster) [Bui 1997, Flint 1997, Mejean 1995]; FeCl3 (enhances activity 3-4fold at 0.1 mM) [Bui 1998]; Iron (the enzyme contains an iron-sulfur cluster) [Bui 1998]; Na2S (enhances activity 3-4fold at 1 mM) [Bui 1998]; Ca2+ (enhances activity) [Ohshiro 1994]; Fe2+ (enhances activity) [Ohshiro 1994]; Mn2+ (enhances activity) [Ohshiro 1994]
Activators (+) in Lysinibacillus sphaericus: dithiothreitol [Bui 1997]; L-cysteine [Bui 1997]; S-adenosyl-L-methionine (absolute requirement as electron source) [Bui 1997]; S-adenosyl-L-methionine [Flint 1997, Mejean 1995, Ohshiro 1994]
Inhibitors (-) in Lysinibacillus sphaericus: Cd2+ (1 mM, almost complete inhibition) [Izumi 1981]; Co2+ (1 mM, almost complete inhibition) [Izumi 1981]; Cu2+ (1 mM, almost complete inhibition) [Izumi 1981]; Hg2+ (1 mM, almost complete inhibition) [Izumi 1981]; Zn2+ (1 mM, almost complete inhibition) [Izumi 1981]; Fe2+ (above 1 mM) [Bui 1997]
KM in Lysinibacillus sphaericus: 0.0016 mM for dethiobiotin [Bui 1997]; 0.005 mM for 9-Mercaptodethiobiotin [Bui 1997]
Subunits in Lysinibacillus sphaericus: dimer (2 * 37000, SDS-PAGE) [Bui 1997]; dimer (2 * 36954, calculation from nucleotide sequence) [Bui 1997]; dimer [Flint 1997]; x * 38000, SDS-PAGE [Mejean 1995]
Molecular weight in Lysinibacillus sphaericus: 36954 Da (2 * 36954, calculation from nucleotide sequence) [Bui 1997]; 37000 Da (2 * 37000, SDS-PAGE) [Bui 1997]; 75000 Da (gel filtration) [Bui 1997]; 38000 Da (x * 38000, SDS-PAGE) [Mejean 1995]
pH optimum in Lysinibacillus sphaericus: 8 [Izumi 1981]
pH range in Lysinibacillus sphaericus: 7-9 (pH 7: about 50% of maximal activity, pH 9: about 60% of maximal activity) [Izumi 1981]
Temperature optimum in Lysinibacillus sphaericus: 37 °C [Izumi 1981]
Temperature range in Lysinibacillus sphaericus: 35-40 °C (35°C: about 70% of maximal activity, 40°C: about 60% of maximal activity) [Izumi 1981]
Stability in Lysinibacillus sphaericus: loses all its clusters if the purification is carried out with buffers that have not been saturated with argon [Bui 1997]
Oxidation stability in Lysinibacillus sphaericus: oxygen sensitive [Bui 1997]

Protein in Arabidopsis thaliana: studied in [Weaver 1996, Patton 1996, Picciocchi 2001]; NIFS1 (O49543), MFDX2 (Q8S904), MFDR (Q8W3L1), MFDX1 (Q9M0V0) [Picciocchi 2003]
Natural substrates and products in Arabidopsis thaliana: dethiobiotin + sulfur -> biotin (expression of the BIO2 gene appears to be induced under biotin-limiting conditions) [Patton 1996]
Substrates and products in Arabidopsis thaliana: dethiobiotin + sulfur -> biotin [Weaver 1996, Patton 1996, Picciocchi 2001, Picciocchi 2003]
Cofactors in Arabidopsis thaliana: NADH (required) [Picciocchi 2001]; NADPH (required) [Picciocchi 2001]; NADH [Picciocchi 2003]; NADPH [Picciocchi 2003]
Metals and ions in Arabidopsis thaliana: Fe2+ (highly stimulates) [Picciocchi 2001]
Activators (+) in Arabidopsis thaliana: D-fructose 1,6-bisphosphate (enhances biotin formation) [Picciocchi 2001]; dithiothreitol (required) [Picciocchi 2001]; L-cysteine (highly stimulates) [Picciocchi 2001]; one or more unidentified factors from mitochoncrial matrix of pea and potato and from mitochondrial membranes of pea, in addition to the purified enzyme, are obligatory for the conversion of dithiobiotin to biotin in plants [Picciocchi 2001]; S-adenosyl-L-methionine (required) [Picciocchi 2001]
Inhibitors (-) in Arabidopsis thaliana: acidomycin (structural analog of biotin, complete inhibition at 0.4 mM, 50% inhibition at 0.035 mM) [Picciocchi 2001]
KM in Arabidopsis thaliana: 0.03 mM for dethiobiotin (pH 8, 37°C) [Picciocchi 2001]; 0.0024 mM for NADPH (pH 8) [Picciocchi 2003]; 1 mM for NADH (pH 8) [Picciocchi 2003]
kcat in Arabidopsis thaliana: 0.00055 s-1 for dethiobiotin (pH 8, 37°C) [Picciocchi 2001]
Localisation in Arabidopsis thaliana: mitochondrion [Picciocchi 2003]
Molecular weight in Arabidopsis thaliana: 41650 Da (calculated from nucleotide sequence) [Weaver 1996]; 22000 Da (Adx1 isozyme, SDS-PAGE) [Picciocchi 2003]; 50000 Da (AdxR isozyme, SDS-PAGE) [Picciocchi 2003]
Cloning in Arabidopsis thaliana: the primary sequence of the Arabidopsis biotin synthase is similar to biotin synthase from Escherichia coli, Serratia marcescens and Saccharomyces cerevisiae, about 50% sequence identity, and more distantly related to the Bacillus sphaericus enzyme, 33% sequence identity [Weaver 1996]; expression in Escherichia coli. The amino-terminal portion of the BIO2 gene may play a role in localizing the BIO2 protein to a subcellular compartment [Patton 1996]

Protein in Mycobacterium tuberculosis: bioB (P9WPQ7) [Bockman 2019, Magwamba 2016]
Substrates and products in Mycobacterium tuberculosis: dethiobiotin + sulfur-(sulfur carrier) + 2 S-adenosyl-L-methionine + 2 reduced [2Fe-2S] ferredoxin -> biotin + (sulfur carrier) + 2 L-methionine + 2 5'-deoxyadenosine + 2 oxidized [2Fe-2S] ferredoxin [Magwamba 2016]
Inhibitors (-) in Mycobacterium tuberculosis: acidomycin (acidomycin inhibits biotin synthesis through the competitive inhibition of biotin synthase BioB and also stimulates unproductive cleavage of S-adenosyl-L-methionine to generate the toxic metabolite 5'-deoxyadenosine. Acidomycin selectively accumulates in Mycobycterium tuberculosis. The development of spontaneous resistance by Mycobacterium tuberculosis to acidomycin is difficult, and only low-level resistance to acidomycin is observed by overexpression of BioB) [Bockman 2019]; 5'-deoxyadenosine (competitive, inhibits the growth of Mycobacterium tuberculosis H37Ra with an MIC of 392.6 microg/ml) [Magwamba 2016]; S-(5'-adenosyl)-L-cysteine (competitive) [Magwamba 2016]; S-(5'-adenosyl)-L-homocysteine (competitive) [Magwamba 2016]
Ki in Mycobacterium tuberculosis: 0.001 mM for acidomycin (approximate value, pH 8.0, 37°C) [Bockman 2019]; 0.000592 mM for S-(5'-adenosyl)-L-homocysteine (pH 8.0, 37°C) [Magwamba 2016]; 0.00084 mM for S-(5'-adenosyl)-L-cysteine (pH 8.0, 37°C) [Magwamba 2016]; 0.0242 mM for 5'-deoxyadenosine (pH 8.0, 37°C) [Magwamba 2016]
IC50 in Mycobacterium tuberculosis: 0.00645 mM for S-(5'-adenosyl)-L-homocysteine (pH 8.0, 37°C) [Magwamba 2016]; 0.00928 mM for S-(5'-adenosyl)-L-cysteine (pH 8.0, 37°C) [Magwamba 2016]; 0.2674 mM for 5'-deoxyadenosine (pH 8.0, 37°C) [Magwamba 2016]
KM in Mycobacterium tuberculosis: 0.00281 mM for dethiobiotin (pH 8.0, 37°C) [Magwamba 2016]; 0.00995 mM for S-adenosyl-L-methionine (pH 8.0, 37°C) [Magwamba 2016]
kcat in Mycobacterium tuberculosis: 0.0016 s-1 for dethiobiotin (pH 8.0, 37°C) [Magwamba 2016]
Subunits in Mycobacterium tuberculosis: x* 38500, SDS-PAGE [Magwamba 2016]
pH optimum in Mycobacterium tuberculosis: 8 [Magwamba 2016]
Temperature optimum in Mycobacterium tuberculosis: 37 °C [Magwamba 2016]
Cloning in Mycobacterium tuberculosis: expression in Escherichia coli [Magwamba 2016]
Names used in Mycobacterium tuberculosis: BioB [Bockman 2019, Magwamba 2016]

Protein in Bacillus subtilis: studied in [Zhang 1994, Kiyasu 2002]
Substrates and products in Bacillus subtilis: dethiobiotin + sulfur -> biotin [Zhang 1994, Kiyasu 2002]
Cofactors in Bacillus subtilis: NADPH (required) [Kiyasu 2002]
Metals and ions in Bacillus subtilis: Fe2+ (enhances activity) [Kiyasu 2002]; Iron (the enzyme contains an iron-sulfur cluster) [Kiyasu 2002]; S2- (enhances activity) [Kiyasu 2002]
Activators (+) in Bacillus subtilis: S-adenosyl-L-methionine (required) [Kiyasu 2002]
kcat in Bacillus subtilis: 0.0000005 s-1 for dethiobiotin (pH 7.5, 30°C, cell free extract) [Kiyasu 2002]
Subunits in Bacillus subtilis: dimer (2 * 37000, SDS-PAGE) [Kiyasu 2002]
Molecular weight in Bacillus subtilis: 37000 Da (2 * 37000, SDS-PAGE) [Kiyasu 2002]; 80000 Da (gel filtration) [Kiyasu 2002]

Protein in Saccharomyces cerevisiae: studied in [Zhang 1994]; and strains W303-1B, BY4742 [Muehlenhoff 2007]
Substrates and products in Saccharomyces cerevisiae: dethiobiotin + sulfur -> biotin [Zhang 1994]
Metals and ions in Saccharomyces cerevisiae: Iron (Fe/S cluster assembly of biotin synthase strongly depends on Isu1 and Isu2 proteins) [Muehlenhoff 2007]; Iron (Fe/S cluster assembly on Bio2 strongly depends on the Isu1 and Isu2 proteins, Isa proteins are crucial for the in vivo function of biotin synthase but not for the de novo synthesis of its Fe/S clusters.) [Muehlenhoff 2007]
Variants in Saccharomyces cerevisiae: Fe/S cluster assembly of biotin synthase strongly depends on Isu1 and Isu2 proteins. Proteins Isa1 and Isa2 are crucial for in vivo function of biotin synthase but not for de novo synthesis of its Fe/S clusters [Muehlenhoff 2007]
Subunits in Saccharomyces cerevisiae: Fe/S cluster assembly of biotin synthase strongly depends on Isu1 and Isu2 proteins. Proteins Isa1 and Isa2 are crucial foin vivo function of biotin synthase but not for de novo synthesis of its Fe/S clusters [Muehlenhoff 2007]
Names used in Saccharomyces cerevisiae: Bio2 [Muehlenhoff 2007]; biotin synthase [Muehlenhoff 2007]

Protein in Pisum sativum: studied in [Kamiyama 2016]
Natural substrates and products in Pisum sativum: dethiobiotin + sulfur-(sulfur carrier) + S-adenosyl-L-methionine + reduced [2Fe-2S] ferredoxin -> biotin + (sulfur carrier) + L-methionine + 5'-deoxyadenosine + oxidized [2Fe-2S] ferredoxin [Kamiyama 2016]
Expression in Pisum sativum: down-regulated (expression of biotin synthase is significantly decreased under dark and cold conditions (6°C, 4 h light/20 h dark cycle)) [Kamiyama 2016]
Localisation in Pisum sativum: chloroplast [Kamiyama 2016]; mitochondrion [Kamiyama 2016]
Names used in Pisum sativum: Bio2 [Kamiyama 2016]

Protein in Heterodera glycines: bioB (F1LLQ0) [Kwon 2019]
Function in Heterodera glycines: physiological function avirulent nematodes produce an active biotin synthase while virulent ones contain an inactive form of the enzyme. A diverse mixture of BioB alleles is found with the virulent form being the most prevalent. Complementation of an Escherichia coli vitamin B7 auxotroph only occurs for the bacteria containing the avirulentBioB allele containing the P24/R44 amino acid combination [Kwon 2019]
Variants in Heterodera glycines: P24A/R44Q linked SNPs, residues A24 and Q44 constitute the virulent allele pair, P24 and R44 the avirulent allele pair [Kwon 2019]
Cloning in Heterodera glycines: expression in Escherichia coli [Kwon 2019]
Names used in Heterodera glycines: BioB [Kwon 2019]

Protein in Lavandula vera: studied in [Baldet 1993]
Reaction and mechanism in Lavandula vera: dethiobiotin + sulfur-(sulfur carrier) + 2 S-adenosyl-L-methionine + 2 reduced [2Fe-2S] ferredoxin = biotin + (sulfur carrier) + 2 L-methionine + 2 5'-deoxyadenosine + 2 oxidized [2Fe-2S] ferredoxin (the reaction proceeds in two distinct steps involving mercaptodethiobiotin as an intermediate) [Baldet 1993]
Substrates and products in Lavandula vera: dethiobiotin + sulfur -> biotin (intermediate is 9-mercaptodethiobiotin) [Baldet 1993]
Source tissue in Lavandula vera: cell culture [Baldet 1993]

Protein in Cyberlindnera jadinii: Bio2 (Q9HF48) [Hong 2006]
Natural substrates and products in Cyberlindnera jadinii: rate-limiting enzyme for biotin synthesis [Hong 2006]
Variants in Cyberlindnera jadinii: integration of BIO2 enzyme gene into chromosome under strong promoter. Biotin yield of system reaches 100fold above wild-type. Biotin production is not stable if the selection pressure is removed [Hong 2006]
Application in Cyberlindnera jadinii: nutrition (production of biotin-rich feed and food additives using integration of BIO2 enzyme gene into chromosome under strong promoter for increased production of biotin) [Hong 2006]

Protein in Corynebacterium glutamicum: bioB (P46396) [Kim 2016]
Names used in Corynebacterium glutamicum: BioB [Kim 2016]; NCgl0071 [Kim 2016]

Protein in Citrobacter freundii: studied in [Shiuan 1988]
Substrates and products in Citrobacter freundii: dethiobiotin + sulfur -> biotin [Shiuan 1988]

Protein in Mycobacterium tuberculosis H37Rv: bioB (P9WPQ7) [Bockman 2019, Magwamba 2016]
Substrates and products in Mycobacterium tuberculosis H37Rv: dethiobiotin + sulfur-(sulfur carrier) + 2 S-adenosyl-L-methionine + 2 reduced [2Fe-2S] ferredoxin -> biotin + (sulfur carrier) + 2 L-methionine + 2 5'-deoxyadenosine + 2 oxidized [2Fe-2S] ferredoxin [Magwamba 2016]

Protein in Saccharomyces cerevisiae W303-1A: and strains W303-1B, BY4742 [Muehlenhoff 2007]

Protein in Corynebacterium glutamicum DSM 20300: bioB (P46396) [Kim 2016]

Protein in Escherichia coli BW25113: studied in [Bali 2020]

References:
[Baldet 1993] Baldet, P.; Gerbling, H.; Axiotis, S.; Douce, R. Biotin biosynthesis in higher plant cells. Identification of intermediates (1993), Eur. J. Biochem., 217, 479-485.
[Izumi 1981] Izumi, Y.; Kano, Y.; Inagaki, K.; Kawase, N.; Tani, Y.; Yamada, H. Characterization of biotin biosynthetic enzymes of Bacillus sphaericus: a dethiobiotin producing bacterium (1981), Agric. Biol. Chem., 45, 1983-1989.
[Shiuan 1988] Shiuan, D.; Campbell, A. Transcriptional regulation and gene arrangement of Escherichia coli, Citrobacter freundii and Salmonella typhimurium biotin operons (1988), Gene, 67, 203-211.
[Zhang 1994] Zhang, S.; Sanyal, I.; Bulboaca, G.H.; Rich, A.; Flint, D.H. The gene for biotin synthase from Saccharomyces cerevisiae: cloning, sequencing, and complementation of Escherichia coli strains lacking biotin synthase (1994), Arch. Biochem. Biophys., 309, 29-35.
[Bui 1997] Bui, T.S.; Marquet, A. Biotin synthase of Bacillus sphaericus (1997), Methods Enzymol., 279, 356-362.
[Flint 1997] Flint, D.H.; Allen, R.M. Purification and characterization of biotin synthases (1997), Methods Enzymol., 279, 349-356.
[Bui 1998] Bui, B.T.S.; Florentin, D.; Fournier, F.; Ploux, O.; Mejean, A.; Marquet, A. Biotin synthase mechanism: on the origin of sulfur (1998), FEBS Lett., 440, 226-230.
[Mejean 1995] Mejean, A.; Bui, B.T.S.; Florentin, D.; Ploux, O.; Izumi, Y.; Marquet, A. Highly purified biotin synthase can transform dethiobiotin into biotin in the absence of any other protein, in the presence of photoreduced deazaflavin (1995), Biochem. Biophys. Res. Commun., 217, 1231-1237.
[Ohshiro 1994] Ohshiro, T.; Yamamoto, M.; Izumi, Y.; Bui, B.T.S.; Florentin, D.; Marquet, A. Enzymatic conversion of dethiobiotin in cell-free extracts of a Bacillus sphaericus bioB transformant (1994), Biosci. Biotechnol. Biochem., 58, 1738-1741.
[Weaver 1996] Weaver, L.M.; Yu, F.; Wurtele, E.S.; Nikolau, B.J. Characterization of the cDNA and gene coding for the biotin synthase of Arabidopsis thaliana (1996), Plant Physiol., 110, 1021-1028.
[Patton 1996] Patton, D.A.; Jonson, M.; Ward, E.R. Biotin synthase from Arabidopsis thaliana. cDNA isolation and characterization of gene expression (1996), Plant Physiol., 112, 371-378.
[Berkovitch 2004] Berkovitch, F.; Nicolet, Y.; Wan, J.T.; Jarrett, J.T.; Drennan, C.L. Crystal structure of biotin synthase, an S-adenosylmethionine-dependent radical enzyme (2004), Science, 303, 76-79.
[Birch 2000] Birch, O.M.; Hewitson, K.S.; Fuhrmann, M.; Burgdorf, K.; Baldwin, J.E.; Roach, P.L.; Shaw, N.M. MioC is an FMN-binding protein that is essential for Escherichia coli biotin synthase activity in vitro (2000), J. Biol. Chem., 275, 32277-32280.
[Cosper 2002b] Cosper, M.M.; Jameson, G.N.L.; Davydov, R.; Eidsness, M.K.; Hoffman, B.M.; Huynh, B.H.; Johnson, M.K. The [4Fe-4S]2+ cluster in reconstituted biotin synthase binds S-adenosyl-L-methionine (2002), J. Am. Chem. Soc., 124, 14006-14007.
[Hewitson 2000] Hewitson, K.S.; Baldwin, J.E.; Shaw, N.M.; Roach, P.L. Mutagenesis of the proposed iron-sulfur cluster binding ligands in Escherichia coli biotin synthase (2000), FEBS Lett., 466, 372-376.
[Kiyasu 2002] Kiyasu, T.; Asakura, A.; Nagahashi, Y.; Hoshino, T. Biotin synthase of Bacillus subtilis shows less reactivity than that of Escherichia coli in in vitro reaction systems (2002), Arch. Microbiol., 179, 26-32.
[McIver 2000] McIver, L.; Baxter, R.L.; Campopiano, D.J. Identification of the [Fe-S] cluster-binding residues of Escherichia coli biotin synthase (2000), J. Biol. Chem., 275, 13888-13894.
[Picciocchi 2001] Picciocchi, A.; Douce, R.; Alban, C. Biochemical characterization of the Arabidopsis biotin synthase reaction. The importance of mitochondria in biotin synthesis (2001), Plant Physiol., 127, 1224-1233.
[Picciocchi 2003] Picciocchi, A.; Douce, R.; Alban, C. The plant biotin synthase reaction. Identification and characterization of essential mitochondrial accessory protein components (2003), J. Biol. Chem., 278, 24966-24975.
[Hong 2006] Hong, Y.; Chen, Y.; Farh, L.; Yang, W.; Liao, C.; Shiuan, D. Recombinant Candida utilis for the production of biotin (2006), Appl. Microbiol. Biotechnol., 71, 211-221.
[Lotierzo 2006] Lotierzo, M.; Raux, E.; Tse Sum Bui, B.; Goasdoue, N.; Libot, F.; Florentin, D.; Warren, M.J.; Marquet, A. Biotin synthase mechanism: mutagenesis of the YNHNLD conserved motif (2006), Biochemistry, 45, 12274-12281.
[Muehlenhoff 2007] Muehlenhoff, U.; Gerl, M.J.; Flauger, B.; Pirner, H.M.; Balser, S.; Richhardt, N.; Lill, R.; Stolz, J. The iron-sulfur cluster proteins Isa1 and Isa2 are required for the function but not for the de novo synthesis of the Fe/S clusters of biotin synthase in Saccharomyces cerevisiae (2007), Eukaryot. Cell, 6, 495-504.
[Reyda 2008] Reyda, M.R.; Dippold, R.; Dotson, M.E.; Jarrett, J.T. Loss of iron-sulfur clusters from biotin synthase as a result of catalysis promotes unfolding and degradation (2008), Arch. Biochem. Biophys., 471, 32-41.
[Taylor 2008] Taylor, A.M.; Farrar, C.E.; Jarrett, J.T. 9-Mercaptodethiobiotin is formed as a competent catalytic intermediate by Escherichia coli biotin synthase (2008), Biochemistry, 47, 9309-9317.
[Abdel-Hamid 2007] Abdel-Hamid, A.M.; Cronan, J.E. In vivo resolution of conflicting in vitro results: Synthesis of biotin from dethiobiotin does not require pyridoxal phosphate (2007), Chem. Biol., 14, 1215-1220.
[Lotierzo 2009] Lotierzo, M.; Bui, B.T.; Leech, H.K.; Warren, M.J.; Marquet, A.; Rigby, S.E. Iron-sulfur cluster dynamics in biotin synthase: a new [2Fe-2S](1+) cluster (2009), Biochem. Biophys. Res. Commun., 381, 487-490.
[Reyda 2009] Reyda, M.R.; Fugate, C.J.; Jarrett, J.T. A complex between biotin synthase and the iron-sulfur cluster assembly chaperone HscA that enhances in vivo cluster assembly (2009), Biochemistry, 48, 10782-10792.
[Farrar 2009] Farrar, C.; Jarrett, J. Protein residues that control the reaction trajectory in S-adenosylmethionine radical enzymes: Mutagenesis of asparagine 153 and aspartate 155 in Escherichia coli biotin synthase (2009), Biochemistry, 48, 2448-2458.
[Fuchs 2010] Fuchs, M.G.; Meyer, F.; Ryde, U. A combined computational and experimental investigation of the [2Fe-2S] cluster in biotin synthase (2010), J. Biol. Inorg. Chem., 15, 203-212.
[Delli-Bovi 2010] Delli-Bovi, T.; Spalding, M.; Prigge, S. Overexpression of biotin synthase and biotin ligase is required for efficient generation of sulfur-35 labeled biotin in E. coli (2010), BMC Biotechnol., 10, 73.
[Farrar 2010] Farrar, C.E.; Siu, K.K.; Howell, P.L.; Jarrett, J.T. Biotin synthase exhibits burst kinetics and multiple turnovers in the absence of inhibition by products and product-related biomolecules (2010), Biochemistry, 49, 9985-9996.
[Fugate 2012a] Fugate, C.J.; Jarrett, J.T. Biotin synthase: insights into radical-mediated carbon-sulfur bond formation (2012), Biochim. Biophys. Acta, 1824, 1213-1222.
[Fugate 2012b] Fugate, C.J.; Stich, T.A.; Kim, E.G.; Myers, W.K.; Britt, R.D.; Jarrett, J.T. 9-Mercaptodethiobiotin is generated as a ligand to the [2Fe-2S]+ cluster during the reaction catalyzed by biotin synthase from Escherichia coli (2012), J. Am. Chem. Soc., 134, 9042-9045.
[Kamachi 2011] Kamachi, T.; Kouno, T.; Doitomi, K.; Yoshizawa, K. Generation of adenosyl radical from S-adenosylmethionine (SAM) in biotin synthase (2011), J. Inorg. Biochem., 105, 850-857.
[Kim 2016] Kim, H.; Kim, J.; Park, Y. Transcriptome and gene ontology (GO) enrichment analysis reveals genes involved in biotin metabolism that affect L-Lysine production in Corynebacterium glutamicum (2016), Int. J. Mol. Sci., 17, 353.
[Kamiyama 2016] Kamiyama, S.; Ohnuki, R.; Moriki, A.; Abe, M.; Ishiguro, M.; Sone, H. The effects of light and temperature on biotin synthesis in pea sprouts (2016), J. Nutr. Sci. Vitaminol., 62, 19-25.
[Bockman 2019] Bockman, M.R.; Engelhart, C.A.; Cramer, J.D.; Howe, M.D.; Mishra, N.K.; Zimmerman, M.; Larson, P.; Alvarez-Cabrera, N.; Park, S.W.; Boshoff, H.I.M.; Bean, J.M.; Young, V.G.; Ferguson, D.M.; Dartois, V.; Jarrett, J.T.; Schnappinger, D.; Aldrich, C.C. Investigation of ( S)-(-)-acidomycin a selective antimycobacterial natural product that inhibits biotin synthase (2019), ACS Infect. Dis., 5, 598-617 .
[Tao 2018] Tao, L.; Stich, T.A.; Fugate, C.J.; Jarrett, J.T.; Britt, R.D. EPR-derived structure of a paramagnetic intermediate generated by biotin synthase BioB (2018), J. Am. Chem. Soc., 140, 12947-12963 .
[Kwon 2019] Kwon, K.; Bekal, S.; Domier, L.; Lambert, K. Active and inactive forms of biotin synthase occur in Heterodera glycines (2019), J. Nematol., 51, e2019-69 .
[Bali 2020] Bali, A.P.; Lennox-Hvenekilde, D.; Myling-Petersen, N.; Buerger, J.; Salomonsen, B.; Gronenberg, L.S.; Sommer, M.O.A.; Genee, H.J. Improved biotin, thiamine, and lipoic acid biosynthesis by engineering the global regulator IscR (2020), Metab. Eng., 60, 97-109 .
[Magwamba 2016] Magwamba, C.C.; Rukseree, K.; Palittapongarnpim, P. Cloning, expression and characterization of histidine-tagged biotin synthase of Mycobacterium tuberculosis (2016), Tuberculosis, 98, 42-49 .